EC 5.1.99.8: 7,8-dihydroneopterin epimerase (BRENDA)
Reaction: 7,8-dihydroneopterin = 7,8-dihydromonapterin
Class: Isomerases > Racemases and epimerases > Acting on other compounds
Synonyms: At3g11750, At5g62980, dihydroneopterin triphosphate 2'-epimerase, FolB, FolB1, FolB2, folX
BRENDA pathways: tetrahydrofolate metabolism
MetaCyc pathways: tetrahydromonapterin biosynthesis

Protein:
- Solanum lycopersicum [Goyer 2004]
- folB (P56740) (bifunctional epimerase and aldolase, EC 4.1.2.25); Staphylococcus aureus [Blaszczyk 2007]
- FOLB2 (Q9FM54), FOLB1 (Q9SF23) (FOLB2 (Q9FM54): bifunctional epimerase and aldolase, EC 4.1.2.25; FOLB1 (Q9SF23): bifunctional epimerase and aldolase, EC 4.1.2.25); Arabidopsis thaliana [Goyer 2004]
- folX (P0AC19); Escherichia coli [Hau¯mann 1998, Haussmann 1997]

Substrates and products:
- aldolase activity, EC 4.1.2.25, of the enzyme is 10000fold less than the epimerase activity; Escherichia coli [Haussmann 1997]
- catalyzes the epimerization of carbon 2' in the triphosphates of dihydroneopterin and dihydromonapterin. The enzyme can also catalyze the cleavage of the position 6 side chain of several pteridine derivatives at a slow rate; Escherichia coli [Hau¯mann 1998]
- enzyme catalyzes both the conversion of 7,8-dihydroneopterin to 6-hydroxymethyl-7,8-dihydropterin, reaction of EC 4.1.2.25, and the epimerization of 7,8-dihydroneopterin to 7,8-dihydromonapterin, it carries out the aldol cleavage reaction on the epimerization product, 7,8-dihydromonapterin, as well as on 7,8-dihydroneopterin; Solanum lycopersicum, Arabidopsis thaliana [Goyer 2004]
- 7,8-dihydromonapterin -> 7,8-dihydroneopterin; Escherichia coli [Hau¯mann 1998]
- 7,8-dihydroneopterin -> 7,8-dihydromonapterin; Solanum lycopersicum, Arabidopsis thaliana, Staphylococcus aureus [Goyer 2004, Blaszczyk 2007]
- 7,8-dihydroneopterin <=> 7,8-dihydromonapterin; Escherichia coli [Hau¯mann 1998]
- 7,8-dihydroneopterin triphosphate -> 7,8-dihydromonapterin triphosphate (enzyme catalyzes the epimerization at position 2' of dihydroneopterin triphosphate); Escherichia coli [Haussmann 1997]
- 7,8-dihydroneopterin triphosphate <=> 7,8-dihydromonapterin triphosphate; Escherichia coli [Hau¯mann 1998]
- enzyme catalyzes both the conversion of 7,8-dihydroneopterin to 6-hydroxymethyl-7,8-dihydropterin, reaction of EC 4.1.2.25, and the epimerization of 7,8-dihydroneopterin to 7,8-dihydromonapterin; products: (not stated); Staphylococcus aureus [Blaszczyk 2007]

Inhibitors (-):
- monapterin; Staphylococcus aureus [Blaszczyk 2007]
- neopterin; Staphylococcus aureus [Blaszczyk 2007]

KM:
- 0.013 mM for 7,8-dihydroneopterin triphosphate (pH 8.0, 55°C); Escherichia coli [Hau¯mann 1998]
- 0.066 mM for 7,8-dihydromonapterin (pH 8.0, 55°C); Escherichia coli [Hau¯mann 1998]
- 0.149 mM for 7,8-dihydroneopterin (pH 8.0, 55°C); Escherichia coli [Hau¯mann 1998]

Specific activity:
- 11 µmol/min/mg (pH not specified in the publication, temperature not specified in the publication); Escherichia coli [Haussmann 1997]
- 5.8 µmol/min/mg (pH 8.0, 55°C); Escherichia coli [Hau¯mann 1998]

Function:
- physiological function (a folX deletion mutant has normal growth properties on complete medium as well as on minimal medium); Escherichia coli [Hau¯mann 1998]

Subunits:
- x * 14000, SDS-PAGE; Escherichia coli [Haussmann 1997]
- x * 14600, SDS-PAGE; Solanum lycopersicum [Goyer 2004]
- x * 14685, calculated, x * 13600, SDS-PAGE; Arabidopsis thaliana [Goyer 2004]
- x * 16300, calculated, x * 14100, SDS-PAGE of truncated recombinant protein; Arabidopsis thaliana [Goyer 2004]
- octamer (8 * 13988, calculated, 8 * 14000, SDS-PAGE); Escherichia coli [Hau¯mann 1998]

Molecular weight:
- 111600 Da (sedimentation equilibrium analysis); Escherichia coli [Hau¯mann 1998]
- 13600 Da (x * 14685, calculated, x * 13600, SDS-PAGE); Arabidopsis thaliana [Goyer 2004]
- 13988 Da (8 * 13988, calculated, 8 * 14000, SDS-PAGE); Escherichia coli [Hau¯mann 1998]
- 14000 Da (8 * 13988, calculated, 8 * 14000, SDS-PAGE); Escherichia coli [Hau¯mann 1998]
- 14000 Da (x * 14000, SDS-PAGE); Escherichia coli [Haussmann 1997]
- 14100 Da (x * 16300, calculated, x * 14100, SDS-PAGE of truncated recombinant protein); Arabidopsis thaliana [Goyer 2004]
- 14600 Da (x * 14600, SDS-PAGE); Solanum lycopersicum [Goyer 2004]
- 14685 Da (x * 14685, calculated, x * 13600, SDS-PAGE); Arabidopsis thaliana [Goyer 2004]
- 16300 Da (x * 16300, calculated, x * 14100, SDS-PAGE of truncated recombinant protein); Arabidopsis thaliana [Goyer 2004]

Crystal structure:
- in complex with neopterin, an analog of dihydroneopterin, and with monapterin, to 1.7 A and 1.68 A resolution, respectively. Active site residues E22, K100, and Y54 function coordinately during catalysis; Staphylococcus aureus [Blaszczyk 2007]

Cloning:
- expression in Escherichia coli; Escherichia coli, Solanum lycopersicum, Arabidopsis thaliana [Hau¯mann 1998, Goyer 2004]

Names used:
- At3g11750; Arabidopsis thaliana [Goyer 2004]
- At5g62980; Arabidopsis thaliana [Goyer 2004]
- dihydroneopterin triphosphate 2'-epimerase; Escherichia coli [Haussmann 1997]
- FolB; Staphylococcus aureus [Blaszczyk 2007]
- FolB1; Solanum lycopersicum, Arabidopsis thaliana [Goyer 2004]
- FolB2; Arabidopsis thaliana [Goyer 2004]
- folX; Escherichia coli [Hau¯mann 1998]

References:
[Hau¯mann 1998] Hau¯mann, C.; Rohdich, F.; Schmidt, E.; Bacher, A.; Richter, G. Biosynthesis of pteridines in Escherichia coli. Structural and mechanistic similarity of dihydroneopterin-triphosphate epimerase and dihydroneopterin aldolase (1998), J. Biol. Chem., 273, 17418-17424.
[Goyer 2004] Goyer, A.; Illarionova, V.; Roje, S.; Fischer, M.; Bacher, A.; Hanson, A.D. Folate biosynthesis in higher plants. cDNA cloning, heterologous expression, and characterization of Dihydroneopterin aldolases (2004), Plant Physiol., 135, 103-111.
[Blaszczyk 2007] Blaszczyk, J.; Li, Y.; Gan, J.; Yan, H.; Ji, X. Structural basis for the aldolase and epimerase activities of Staphylococcus aureus dihydroneopterin aldolase (2007), J. Mol. Biol., 368, 161-169.
[Haussmann 1997] Haussmann, C.; Rohdich,F.; Lottspeich,F.; Eberhardt, S.; Scheuring,J.; Mackamul,S.; Bacher, A. Dihydroneopterin triphosphate epimerase of Escherichia coli: Purification, genetic cloning, and expression (1997), J. Bacteriol., 179, 949-951.